RSU1: pathway-derived functional interactions
Reactome functional interaction network. Organism: Homo sapiens.

RSU1 is functionally linked, without direction, to [same complex, shared input] LIMS1.